propionamide
Mus musculus, Comparative Toxicogenomics Database, MeSH C034666

Propionamide analog results in decreased activity of protein:
- Ephx1 (PMID 18363382)

Interactions in context:
- [propionamide analog results in decreased activity of EPHX1 protein] which results in increased glutathionylation of naphthalene (PMID 18363382)
